Ortholog: transcriptional regulatory protein AMDR
KEGG ortholog K09244
Symbol: AMDR

Functional classification
  KEGG Orthology (KO) > Brite Hierarchies > Protein families: genetic information processing > Transcription factors
  Transcription factors > Eukaryotic type > Zinc finger > Cys6 metabolic regulators in fungi

References
  van Heeswijck R and Hynes MJ. The amdR product and a CCAAT-binding factor bind to adjacent, possibly overlapping DNA sequences in the promoter region of the Aspergillus nidulans amdS gene. Nucleic Acids Res 19:2655-60 (1991) PMID:2041742
  Richardson IB et al. Molecular characterization of the lam locus and sequences involved in regulation by the AmdR protein of Aspergillus nidulans. Mol Cell Biol 12:337-46 (1992) PMID:1729609
